A lipid-related gene of Arabidopsis thaliana (LIPID MAPS Proteome Database).

GO component: membrane (IEA)
Domains: Serine incorporator/TMS membrane protein

The entry described above is AT1G16180, Serinc-domain containing serine and sphingolipid biosynthesis protein (Arabidopsis thaliana).